Pathway figure: Epoxy metabolites of linoleic acid promote the development of breast cancer via orchestrating PLEC/NFKB1/CXCL9-mediated tumor growth and metastasis
Paper: Epoxy metabolites of linoleic acid promote the development of breast cancer via orchestrating PLEC/NFκB1/CXCL9-mediated tumor growth and metastasis. Kai-Di Ni, et al. Cell Death Dis. 2024 Dec;15(12). PMC11655665, F0
Possible Homo sapiens genes, matched automatically to the figure's text: CYP2J2, PLEC, CXCL9, NFKB1

Caption: The illustration of the hypothetical mechanism CYP2J2/EpOMEs promotes the tumorigenesis and metastasis of TNBC via PLEC/NFKB1/CXCL9 signaling pathway
